MNXR133851: acetate--CoA ligase

Reaction: diphosphate + Propynoyl-CoA + AMP = propynoate + ATP + CoA
Not balanced or not checked.
Compounds:
- diphosphate (MNXM11; chebi:33019), HO7P2, charge -3, SMILES [H]OP(=O)([O-])OP(=O)([O-])[O-]
- Propynoyl-CoA (MNXM168920; sabiorkM:23481)
- AMP (MNXM728294; chebi:456215), C10H12N5O7P, charge -2, SMILES NC1=NC=NC2=C1N=CN2[C@@H]1O[C@H](COP(=O)([O-])[O-])[C@@H](O)[C@H]1O
- propynoate (MNXM2422; chebi:15364), C3HO2, charge -1, SMILES C#CC(=O)[O-]
- ATP (MNXM3; chebi:30616), C10H12N5O13P3, charge -4, SMILES NC1=NC=NC2=C1N=CN2[C@@H]1O[C@H](COP(=O)([O-])OP(=O)([O-])OP(=O)([O-])[O-])[C@@H](O)[C@H]1O
- CoA (MNXM727276; chebi:57287), C21H32N7O16P3S, charge -4, SMILES CC(C)(COP(=O)([O-])OP(=O)([O-])OC[C@H]1O[C@@H](N2C=NC3=C2N=CN=C3N)[C@H](O)[C@@H]1OP(=O)([O-])[O-])[C@@H](O)C(=O)NCCC(=O)NCCS
EC numbers: 6.2.1.1 (acetate--CoA ligase)

The same reaction in each source database:
- SABIO-RK 9623: ATP + Coenzyme A + Propynoate = Diphosphate + AMP + Propynoyl-CoA
